Proline
Sus scrofa, Comparative Toxicogenomics Database, MeSH D011392

Effects on cell and tissue processes:
- [bisphenol A affects amino acid metabolic process] which results in decreased abundance of Proline, in Endometrium, Cells, Cultured, Organoids (PMID 38848930)
- [deoxynivalenol affects amino acid metabolic process] which affects the abundance of Proline, in Jejunum, Enterocytes, Cell Line (PMID 37257635)
- [Bungarotoxins affects metabolic process] which results in decreased abundance of Proline, in Serum (PMID 34343594)
- [deoxynivalenol affects regulation of glucose metabolic process] which results in decreased abundance of Proline, in Intestinal Mucosa, Cell Line (PMID 35307453)
